Squamous cell carcinoma of oropharynx
Organism: Homo sapiens
Source: DisGeNet, disease

Members (4):
- ATR, ING1, PTEN, TNFRSF10B